Ortholog: krueppel-like factor 2
KEGG ortholog K17845
Symbol: KLF2

[Pathways]
- FoxO signaling pathway (map04068)
- Apelin signaling pathway (map04371)
- Fluid shear stress and atherosclerosis (map05418)

[Functional classification]
- KEGG Orthology (KO) > Brite Hierarchies > Protein families: genetic information processing > Transcription factors
- Transcription factors > Eukaryotic type > Zinc finger > Cys2His2 SP/KLF family and related proteins

[Genes in model organisms]
- Homo sapiens (human): KLF2
- Mus musculus (house mouse): Klf2
- Rattus norvegicus (rat): Klf2
- Danio rerio (zebrafish): klf2a, klf2b

[References]
- Kozyrev SV et al. Structure of the human CpG-island-containing lung Kruppel-like factor (LKLF) gene and its location in chromosome 19p13.11-13 locus. FEBS Lett 448:149-52 (1999) doi:10.1016/S0014-5793(99)00348-8
